Automatic matches of the figure's words to Homo sapiens gene names (unchecked): NLRP3, CASP1, MYD88, TRAF6, HMGB1, FLI1

Caption: Schematic representation of the role of DAMPs in the initiation of LGI. DAMPs, including cartilage compositions, crystals, endogenous molecules, and plasma proteins, are recognized by PPRs, including NLRs, TLRs, and RAGEs resulting in the activation of several signaling pathways involved in the production of proinflammatory cytokines and proteolytic enzymes by macrophages and chondrocytes. The binding of DAMPs to complement molecules activate the complement pathway resulting in cell activation leading to inflammatory responses and cell lysis.
Paper: Low-Grade Inflammation in the Pathogenesis of Osteoarthritis: Cellular and Molecular Mechanisms and Strategies for Future Therapeutic Intervention. M Alaa Terkawi, et al. Biomedicines. 2022 May;10(5):1109. PMC9139060, F2
Pathway figure: Low-Grade Inflammation in the Pathogenesis of Osteoarthritis: Cellular and Molecular Mechanisms and Strategies for Future Therapeutic Intervention
